Hepatitis E
KEGG disease H00415
Also called: Hepatitis E virus (HEV) infection
Category: Viral infectious disease

Hepatitis E is an infectious disease caused by hepatitis E virus (HEV) belonging to the Hepeviridae family of +ssRNA viruses. HEV is transmitted through the fecal-oral route.

Pathogens:
Hepatitis E virus (HEV)

Parent group:
Viral hepatitis
Fulminant hepatic failure

Classification:
Human diseases in ICD-11 classification > 01 Certain infectious or parasitic diseases > Viral hepatitis > 1E50  Acute viral hepatitis
Human diseases in ICD-11 classification > 01 Certain infectious or parasitic diseases > Viral hepatitis > 1E51  Chronic viral hepatitis
Genome-based classification of infectious diseases > Viral infections > Infections caused by +ssRNA viruses
Infectious diseases by law in Japan [br08406.html]

Cross-references:
ICD-11: 1E50.4 1E51.3
MeSH: D016751

References:
Aggarwal R and Naik S. Epidemiology of hepatitis E: current status. J Gastroenterol Hepatol 24:1484-93 (2009) doi:10.1111/j.1440-1746.2009.05933.x
Aggarwal R. Clinical presentation of hepatitis E. Virus Res 161:15-22 (2011) doi:10.1016/j.virusres.2011.03.017
Aggarwal R and Jameel S. Hepatitis E. Hepatology 54:2218-26 (2011) doi:10.1002/hep.24674
